Possible Homo sapiens genes, matched automatically to the figure's text: ADCY1, CREB3L1, PRKAR2B, CREB3, CREB1, CREB3L2, CREB3L3, RASD1, ATF1, PRKAR1A, PRKAR1B, ADCY7, ADCY10, ADCY3, ADCY5, ATF2, ADCY2, CREB5, PRKACA, ADCY6, PRKAR2A, PRKACG, CREB3L4, ADCY8, CREM, ADCY4, PRKACB, ADCY9

Caption: Proposed mechanism of action of Rasd1 in cAMP-dependent gene regulation. Rasd1 mRNA expression is upregulated by glucocorticoid (dexamethasone) and increased plasma osmolality (hypertonic stress). In the cytoplasm RASD1 undergoes posttranslational processing by isoprenylation of its CAAX box motif enabling trafficking to the cell membrane. RASD1 activates Gαi which inhibits the cAMP dependent pathway by inhibiting adenylyl cyclase. This results in the inhibition of the cAMP-PKA-CREB signalling pathway
Paper: Rasd1, a small G protein with a big role in the hypothalamic response to neuronal activation. Michael P. Greenwood, et al. Mol Brain. 2016;9:1. PMC4704412, Fig. 8
Pathway figure: Action of Rasd1 in cAMP-dependent gene regulation
